Target: CRB3
Organism: Homo sapiens
Identifier: Q9BUF7
Protein name: Protein crumbs homolog 3

Regulation collected from pathway and interaction resources:
Binding partners, no direction known: PALS1 [BioGRID, HINT, HPRD, KEGG, Wang; PMID 20861307, 33961781, 12527193, 12771187]; PARD6A [HPRD, KEGG; PMID 14718572]

Intercellular roles and location: cell surface, intracellular, plasma membrane, plasma membrane transmembrane, tight junction, transmembrane, transmembrane predicted